A schematic presentation of relationships between the key components of the ethylene signal transduction pathway
Exogenously induced expression of ethylene biosynthesis, ethylene perception, phospholipase D, and Rboh-oxidase genes in broccoli seedlings. Małgorzata Jakubowicz, et al. J Exp Bot. 2010 Jul;61(12):3475-3491. PMC2905205, F2

A schematic presentation of relationships between the key components of the ethylene signal transduction pathway. (A and B) Ethylene action on downstream components of its signalling route. (C) Inhibitory effect of silver ions on ethylene signalling. (D) Inhibitory action of PAPLD on CTR1 and its expected result. (E) Putative concerted action of both messenger molecules on ethylene signal transduction pathway. (F) Inhibitory effect of butanol-1 on PAPLPsignalling and its possible consequence.
